CUTA (cutA divalent cation tolerance homolog (E. coli))
Signalling relations curated in SPIKE. Organism: Homo sapiens.

Interacts with: PINX1 (IP) [PMID 17353931]; MCC (Y2H) [PMID 17145710]; VHL (Y2H) [PMID 17145710]; GRB2 (Y2H) [PMID 18624398]